Variant: PRPF4 mutation
KEGG variant 9128v1, Homo sapiens
Type: Loss of function
Gene: PRPF4  pre-mRNA splicing tri-snRNP complex factor PRPF4

[Variations]
  mutations; OmimVar: 607795

[Networks]
  Spliceosome (nt06547)

[Diseases]
  Retinitis pigmentosa (H00527)

[References]
  Chen X et al. PRPF4 mutations cause autosomal dominant retinitis pigmentosa. Hum Mol Genet 23:2926-39 (2014) PMID:24419317
